# The ATP Binding Protein (ATP-BP) Family (TC 9.B.331)

Transporter Classification Database family. Class 9: Incompletely Characterized Transport Systems; subclass 9.B: Putative transport proteins. 5 transport systems.

9.B.331.1.1  Putative ATPase, YghR, of 252 aas with three apparent internal repeats, each with two low peaks of hydrophobicity, the first showing greater hydrophobicity than the second.
  Example: YghR of E. coli
  Protein: yghR (P64572) - Uncharacterized ATP-binding protein YghR - Escherichia coli (strain K12) - 1 TMS

9.B.331.1.2  YghS of 237 aas and an apparent internal triplication like TC# 9.B.331.1.1. The three homologous proteins, 9.B.331.1.1, 1.2 and 1.3, are encoded by adjacent genes that are also adjacent to a MOP superfamily protein, TC# 2.A.66.12.6.
  Example: YghS of E. coli
  Protein: yghS (Q46843) - Uncharacterized ATP-binding protein YghS - Escherichia coli (strain K12)

9.B.331.1.3  YghT of 234 aas and three apparent internal repeats.
  Example: YghT of E. coli
  Protein: yghT (Q46844) - Uncharacterized ATP-binding protein YghT - Escherichia coli (strain K12)

9.B.331.1.4  Uncharacterized protein of 514 aas.
  Example: UP of Amaricoccus sp. HB172011
  Protein: WP_140455112.1 - hypothetical protein - Amaricoccus sp. HB172011

9.B.331.1.5  Thymidylate kinase of 487 aa
  Example: TK of Syntrophus sp.
  Protein: OPY17395.1 - thymidylate kinase - Syntrophus sp. PtaB.Bin075 - 2 TMS